CalciumChannels;Channels;Voltage_gated_ion_channels
Organism: Homo sapiens
Source: Almen2009, classes

Members (7):
CACNA1C, CACNA1D, CACNA1E, CACNA1F, CACNA1G, CACNA1H, CACNA1S